Increase, DNA damage leads to Increase, Cell cycle disruption
Key event relationship 2790, AOP-Wiki
Upstream event: Increase, DNA damage
Downstream event: Increase, Cell cycle disruption

Part of:
- Deposition of ionizing energy leads to population decline via impaired meiosis (AOP 396)